Pathway: XMP biosynthesis via salvage pathway
Organism: Bacillus cereus (strain ZK / E33L)

Class: Purine metabolism

Sub-pathway: XMP from xanthine
Step 1 of 1: Xanthine phosphoribosyltransferase, gene xpt (BCE33L1448), UniProt Q63DG7, EC 2.4.2.22
  XMP + diphosphate = xanthine + 5-phospho-alpha-D-ribose 1-diphosphate [RHEA:10800]
  Location: Cytoplasm
  Function: Converts the preformed base xanthine, a product of nucleic acid breakdown, to xanthosine 5'-monophosphate (XMP), so it can be reused for RNA or DNA synthesis.
  Evidence for the pathway: by sequence model
